Epha4: innate immunity interactions
Curated in InnateDB. Organism: Mus musculus.

Epha4 interacts with Etv6 (physical association; Epha4 dna). chromatin immunoprecipitation assays, macrophage, PMID 19299558
Epha4 interacts with Ncor2 (physical association; Epha4 dna). chromatin immunoprecipitation assays, macrophage, PMID 19299558
Pou3f4 interacts with Epha4 (physical association; Epha4 dna). chromatin immunoprecipitation assay, embryo, PMID 25299585